Relations of Homo sapiens TTC39B in Comparative Toxicogenomics Database, through Pathway Commons
Pathway Commons computed the links between genes from records about chemicals. Many just mean that two genes share a chemical or a treatment in the cited papers.

TTC39B has its expression controlled by NOG [PMID 27188386].
TTC39B is affected by 2,3,7,8-tetrachlorodibenzodioxine [PMID 20106945, 21632981, 22574217]; Arsenic [PMID 32525701]; Enterolactone [PMID 19167446]; Lactic Acid [PMID 30851411]; Licochalcone B [PMID 33647349]; N(alpha)-methyl-L-tryptophan [PMID 31054353]; aflatoxin B1 [PMID 27153756]; aristolochic acid A [PMID 33212167]; benzo[a]pyrene [PMID 20064835, 27901495]; benzoates [PMID 29472718]; cadmium atom [PMID 35301059]; copper(II) sulfate [PMID 19549813]; coumestrol [PMID 19167446]; cyclosporin A [PMID 20106945, 25562108, 27989131]; dicrotophos [PMID 28302478]; disodium selenite [PMID 18175754]; dorsomorphin [PMID 27188386]; doxorubicin [PMID 29803840]; entinostat [PMID 26272509, 27188386]; paracetamol [PMID 29067470, 33387578]; perfluorononanoic acid [PMID 32588087]; silicon dioxide [PMID 25895662]; sodium arsenite [PMID 34032870]; sunitinib [PMID 31533062]; temozolomide [PMID 31758290].
TTC39B is affected by trichostatin A [PMID 24935251]; valproic acid [PMID 23179753, 24935251, 27188386, 28001369].